Causal activity model. Organism: Homo sapiens.

1. signaling receptor regulator activity, enabled by trans-synaptic protein complex (made of CBLN2, GRID1, NRXN3) [PMID 34135511]
   input: NMDA selective glutamate receptor complex [PMID 34135511]
   occurs in: synapse [PMID 34135511]
   part of: trans-synaptic signaling by trans-synaptic complex, modulating synaptic transmission [PMID 34135511]
   indirectly positively regulates (+) step 2 (AMPA glutamate receptor complex AMPA glutamate receptor activity)
2. AMPA glutamate receptor activity, enabled by AMPA glutamate receptor complex [PMID 34135511]
   occurs in: postsynaptic membrane [PMID 34135511]
   part of: AMPA selective glutamate receptor signaling pathway [PMID 34135511]

Gene products: CBLN2, GRID1, NRXN3

Model: Trans-synaptic complex NRXN3B-CBLN2-GRID1 regulates AMPAR signaling. (Human)